ydgBA-cotP
Bacillus subtilis 168, DBTBS 4.1

Genes
Genes Synonyms Direction Genome position Function COG ID
ydgB
- 602441..602713

 
ydgA
- 602185..602427

 
cotP ydfT - 601741..602172 COG0071O

Operon evidence: Genome analysis; upstream and downstream gene are on the opposite strand
Reference:

Promoters

Binding factor Regulation Location Absolute position Binding seq.(cis-element) Experimental evidence
GerE Negative ND 602754..602777 CAAGGAACAATTGGGTGCAGCGGC Henriques AO, et al. (1997): DB RG
SigK Promoter ND 602726..602777 CAAGGAACAATTGGGTGCAGCGGCGCATAATGTACTGTACAGAAAGATGGAA Reischl S, et al. (2001): RG HB DB

Terminator

No Data
